SRPK1 (SRSF protein kinase 1)
Signalling relations curated in SPIKE. Organism: Homo sapiens.

- Interacts with: DDX21 (Y2H) [PMID 17145710]; LBR [PMID 19674106]; SAFB2 [PMID 19674106]; YWHAG (Y2H) [PMID 15324660, 17145710]; YWHAB (Y2H) [PMID 15324660, 17145710]; RNPS1 (Y2H) [PMID 17145710, 17353931]; SAFB (IP) [PMID 19674106]; SRSF1 (Y2H) [PMID 17145710]